Possible Homo sapiens genes, matched automatically to the figure's text: LAP, TLR2, CD14, TIRAP, MICE, CTSK, TLR9, TLR3, MYD88, TRAF3, TAB2, 100187907, IRF3, TNF, CD80

Caption: Overview of the toll-like receptor signaling pathway (https://www.kegg.jp/pathway/ko04620 (accessed on 28 August 2017)).
Paper: Genome-Wide Identification, Characterization and Expression Analysis of Toll-like Receptors in Marbled Rockfish (Sebastiscus marmoratus). Yuan Zhang, et al. Int J Mol Sci. 2022 Oct;23(19):11357. PMC9569901, F1
Pathway figure: Genome-Wide Identification, Characterization and Expression Analysis of Toll-like Receptors in Marbled Rockfish (Sebastiscus marmoratus)
